A compound

## Properties
* Formula: C19H30N12O6(R1)(R2)

The compound described above: Capreomycin
KEGG compound C01790

## Comment
* Generic compound
* Same as: D07607

## Cross-references
* CAS: 11003-38-6
* PubChem: 4918
* NIKKAJI: J301.778H
